MNXR202593: reaction in the MetaNetX namespace

Reaction: isochorismoyl-L-glutamate (MNXM1379597) = N-pyruvoyl-L-glutamate (MNXM1379598) + salicylate (MNXM730078)
Mass and charge balanced.
Compounds:
- isochorismoyl-L-glutamate (MNXM1379597; chebi:195519), C15H14NO9, charge -3, SMILES C=C(O[C@H]1C=CC=C(C(=O)[O-])[C@@H]1O)C(=O)N[C@@H](CCC(=O)[O-])C(=O)[O-]
- N-pyruvoyl-L-glutamate (MNXM1379598; chebi:195520), C8H9NO6, charge -2, SMILES CC(=O)C(=O)N[C@@H](CCC(=O)[O-])C(=O)[O-]
- salicylate (MNXM730078; chebi:30762), C7H5O3, charge -1, SMILES O=C([O-])C1=C(O)C=CC=C1

The same reaction in each source database:
- MetaCyc RXN-22684: isochorismoyl-L-glutamate => salicylate + N-pyruvoyl-L-glutamate
- Rhea 77087: isochorismoyl-L-glutamate = N-pyruvoyl-L-glutamate + salicylate
